MNXR101487: L methionine R oxide transport via ABC system

Reaction: H(+) (MNXM1) [side 1] + ADP (MNXM40333) [side 1] + L methionine R oxide (MNXM8825) [side 1] + phosphate (MNXM9) [side 1] = ATP (MNXM3) [side 1] + L methionine R oxide (MNXM8825) [side 2] + H2O (WATER) [side 1]
Mass and charge balanced. Transport between compartments.
Compounds:
- H(+) (MNXM1; mnx:PROTON), H, charge 1, SMILES [H+]
- ADP (MNXM40333; chebi:456216), C10H12N5O10P2, charge -3, SMILES NC1=NC=NC2=C1N=CN2[C@@H]1O[C@H](COP(=O)([O-])OP(=O)([O-])[O-])[C@@H](O)[C@H]1O
- L methionine R oxide (MNXM8825; biggM:metox__R)
- phosphate (MNXM9; chebi:43474), HO4P, charge -2, SMILES [H]OP(=O)([O-])[O-]
- ATP (MNXM3; chebi:30616), C10H12N5O13P3, charge -4, SMILES NC1=NC=NC2=C1N=CN2[C@@H]1O[C@H](COP(=O)([O-])OP(=O)([O-])OP(=O)([O-])[O-])[C@@H](O)[C@H]1O
- H2O (WATER; mnx:WATER), H2O, charge 0, SMILES [H]O[H]

The same reaction in each source database:
- BiGG METSRabc (L methionine R oxide transport via ABC system): ADP C10H12N5O10P2 [cytosol] + H+ [cytosol] + Phosphate [cytosol] + L methionine R oxide C5H11NO3S [cytosol] = ATP C10H12N5O13P3 [cytosol] + H2O H2O [cytosol] + L methionine R oxide C5H11NO3S [extracellular]
- ModelSEED rxn05614 (L-methionine R-oxide transport via ABC system; METSRabc): H2O [inside] + ATP [inside] + L-methionine R-oxide [outside] = ADP [inside] + Phosphate [inside] + H+ [inside] + L-methionine R-oxide [inside]
